two-component system, NarL family, sensor histidine kinase DosT
KEGG ortholog K27105
Symbol: dosT
EC: 2.7.13.3

Pathways
  Two-component system (map02020)

Functional classification
  KEGG Orthology (KO) > Brite Hierarchies > Protein families: metabolism > Protein kinases
  KEGG Orthology (KO) > Brite Hierarchies > Protein families: signaling and cellular processes > Two-component system
  Enzymes > 2. Transferases > 2.7  Transferring phosphorus-containing groups > 2.7.13  Protein-histidine kinases > 2.7.13.3  histidine kinase
  Protein kinases > Histidine kinases > NarL family
  Two-component system > NarL family > DevS-DevR (redox response)

Genes in model organisms
  Mycobacterium tuberculosis H37Rv: dosT

Cross-references
  COG: COG4585 COG2203
  GO: 0000155

References
  Roberts DM et al. Two sensor kinases contribute to the hypoxic response of Mycobacterium tuberculosis. J Biol Chem 279:23082-7 (2004) doi:10.1074/jbc.M401230200
